Ortholog: tRNA(Met) cytidine acetyltransferase
KEGG ortholog K06957
Symbol: tmcA
EC: 2.3.1.193

Functional classification:
KEGG Orthology (KO) > Brite Hierarchies > Protein families: genetic information processing > Transfer RNA biogenesis
Enzymes > 2. Transferases > 2.3  Acyltransferases > 2.3.1  Transferring groups other than aminoacyl groups > 2.3.1.193  tRNAMet cytidine acetyltransferase
Transfer RNA biogenesis > Prokaryotic type > tRNA modification factors > Other tRNA modification factors

Genes in model organisms:
Escherichia coli K-12 MG1655: tmcA

Cross-references:
COG: COG1444
GO: 0051392

References:
Ikeuchi Y et al. The RNA acetyltransferase driven by ATP hydrolysis synthesizes N4-acetylcytidine of tRNA anticodon. EMBO J 27:2194-203 (2008) doi:10.1038/emboj.2008.154
